Reaction: adenosine 3',5'-bisphosphate (MNXM1103458) + Alkyl sulfate (MNXM730098) = 3'-phosphoadenylyl sulfate (MNXM1104555) + Alcohol (MNXM730847)
Not balanced or not checked.
Compounds:
- adenosine 3',5'-bisphosphate (MNXM1103458; chebi:58343), C10H11N5O10P2, charge -4, SMILES NC1=NC=NC2=C1N=CN2[C@@H]1O[C@H](COP(=O)([O-])[O-])[C@@H](OP(=O)([O-])[O-])[C@H]1O
- Alkyl sulfate (MNXM730098; seedM:cpd11991), O4S*, charge -1, SMILES [*]OS(=O)(=O)[O-]
- 3'-phosphoadenylyl sulfate (MNXM1104555; chebi:58339), C10H11N5O13P2S, charge -4, SMILES NC1=NC=NC2=C1N=CN2[C@@H]1O[C@H](COP(=O)([O-])OS(=O)(=O)[O-])[C@@H](OP(=O)([O-])[O-])[C@H]1O
- Alcohol (MNXM730847; seedM:cpd00057), HO*, charge 0, SMILES [*]O[H]

The same reaction in each source database:
- ModelSEED: 3-phosphoadenylylsulfate + Alcohol = Adenosine 3-5-bisphosphate + H+ + Alkyl sulfate

Names: 3'-phosphoadenylyl-sulfate:alcohol sulfotransferase; R00629; alcohol sulfotransferase
EC numbers: 2.8.2.2 (alcohol sulfotransferase)
Source identifiers: ModelSEED rxn05877
MetaNetX MNXR147010
